An overview of MIF signaling pathways: MIFs interactions can contribute to the formation of cancer and neural development
Pleiotropic role of macrophage migration inhibitory factor in cancer. Maheedhara R Guda, et al. Am J Cancer Res. 2019;9(12):2760-2773. PMC6943360, F1

An overview of MIF signaling pathways: MIFs interactions can contribute to the formation of cancer and neural development. When MIF targets the Wnt/β-catenin signaling pathway, β-galactosidase is upregulated, resulting in an increase of NSPCs. MIFs interaction with the PI3K/AKT pathway results in an increase of VEGF and a decrease of the pro-apoptotic factors BAD and BAX, leading to both angiogenesis and metastasis. MIF also has the capability to interact with p53, decreasing the expression of p21 and BAX, which results in crucial cell proliferation. MIF can also directly interact with CXCR2 and CXCR4, which result in inflammatory activity and leukocyte chemotaxis.

Automatic matches of the figure's words to Homo sapiens gene names (unchecked): MIF, CD44, CD74, CXCR4, CXCR2, BAD, BAX
